Tetradecanoylphorbol Acetate
Felis catus, Comparative Toxicogenomics Database, MeSH D013755

Tetradecanoylphorbol Acetate results in increased phosphorylation of protein:
- MAPK1, MAPK3, MTOR, RPS6KB1 (PMID 17976640)

Interactions in context:
- RAF1 protein affects the reaction [Tetradecanoylphorbol Acetate results in increased phosphorylation of MAPK1 protein] (PMID 17976640)
- RAF1 protein affects the reaction [Tetradecanoylphorbol Acetate results in increased phosphorylation of MAPK3 protein] (PMID 17976640)
- RAF1 protein affects the reaction [Tetradecanoylphorbol Acetate results in increased phosphorylation of MTOR protein] (PMID 17976640)
- RAF1 protein affects the reaction [Tetradecanoylphorbol Acetate results in increased phosphorylation of RPS6KB1 protein] (PMID 17976640)
- rottlerin inhibits the reaction [Tetradecanoylphorbol Acetate results in increased phosphorylation of RPS6KB1 protein] (PMID 17976640)
